H2-DMb1 (MGI:MGI:95922)
Organism: Mus musculus
Type: Gene Ontology causal activity model

Annotated activities:
- H2-DMb1 acts causally upstream of or within protein folding [direct assay: PMID 11148202]
- H2-DMb1 acts causally upstream of or within antigen processing and presentation [direct assay: PMID 11148202]
- H2-DMb1 acts causally upstream of or within antigen processing and presentation of exogenous peptide antigen via MHC class II [direct assay: PMID 11027433]